MNXR112829: R09405

Reaction: aflatoxin M1 + NADP(+) + H2O = H(+) + aflatoxin B1 + O2 + NADPH
Mass and charge balanced.
Compounds:
- aflatoxin M1 (MNXM10605; chebi:78576), C17H12O7, charge 0, SMILES COC1=C2C3=C(C(=O)CC3)C(=O)OC2=C2C(=C1)O[C@H]1OC=C[C@@]21O
- NADP(+) (MNXM5; chebi:58349), C21H25N7O17P3, charge -3, SMILES NC(=O)C1=CC=C[N+]([C@@H]2O[C@H](COP(=O)([O-])OP(=O)([O-])OC[C@H]3O[C@@H](N4C=NC5=C4N=CN=C5N)[C@H](OP(=O)([O-])[O-])[C@@H]3O)[C@@H](O)[C@H]2O)=C1
- H2O (WATER; mnx:WATER), H2O, charge 0, SMILES [H]O[H]
- H(+) (MNXM1; mnx:PROTON), H, charge 1, SMILES [H+]
- aflatoxin B1 (MNXM735258; chebi:2504), C17H12O6, charge 0, SMILES COC1=C2C3=C(C(=O)CC3)C(=O)OC2=C2C(=C1)O[C@H]1OC=C[C@@H]21
- O2 (MNXM735438; chebi:15379), O2, charge 0, SMILES O=O
- NADPH (MNXM738702; chebi:57783), C21H26N7O17P3, charge -4, SMILES NC(=O)C1=CN([C@@H]2O[C@H](COP(=O)([O-])OP(=O)([O-])OC[C@H]3O[C@@H](N4C=NC5=C4N=CN=C5N)[C@H](OP(=O)([O-])[O-])[C@@H]3O)[C@@H](O)[C@H]2O)C=CC1
EC numbers: 1.14.14.1 (unspecific monooxygenase)

The same reaction in each source database:
- KEGG R09405: Aflatoxin B1 + Oxygen + NADPH + H+ <=> Aflatoxin M1 + H2O + NADP+
- SABIO-RK 14150: H+ + NADPH + O2 + Aflatoxin B1 = H2O + NADP+ + Aflatoxin M1
- ModelSEED rxn16242 (R09405): NADPH + O2 + H+ + Aflatoxin B1 = H2O + NADP + Aflatoxin M1
- VMH HMR_7018: O2 + h + Nicotinamide adenine dinucleotide phosphate - reduced + aflatoxin B1 => Water + Nicotinamide adenine dinucleotide phosphate + Aflatoxin M1
